Uncharacterized transporter yebQ (yebQ, b1828, UniProt P76269)

Organism: Escherichia coli K-12 MG1655
Location: Cell inner membrane; Multi-pass membrane protein (Potential)
General function: Involved in transmembrane transport
Specific function: Specific function unknown

Gene Ontology:
Component: cell part; integral to membrane; intrinsic to membrane; membrane part
Function: antibiotic transporter activity; drug transmembrane transporter activity; tetracycline transporter activity; tetracycline:hydrogen antiporter activity; transmembrane transporter activity; transporter activity
Process: establishment of localization; organic alcohol transport; response to antibiotic; response to chemical stimulus; response to stimulus; tetracycline transport; transmembrane transport; transport

References:
PMID 9278503, PMID 16738553, PMID 9097040